dTMP de novo biosynthesis (mitochondrial)

Organism: Homo sapiens
Source: HumanCyc 17.1

Steps:
1. 5,10-methylenetetrahydrofolate + dUMP => 7,8-dihydrofolate + dTMP (EC 2.1.1.45; THYMIDYLATESYN-RXN)
   enzyme: thymidylate synthase, encoded by TYMS; evidence: experimental, PMID 2656695. Note: Thymidylate synthase catalyzes the reaction EC 2.1.1.45 which yields dTMP as a byproduct [PMID 9148948]. Due to its role in the synthesis of dTMP and hence DNA it has become a chemotherapeutic target in the treatment of some cancers. Indeed, high levels of thymidine kinase expression are associated with poor prognosis in certain carcinomas [PMID 11804689]. The enzyme is also found in mitochondria where it plays a role in dTMP synthesis for mitochondrial replication [PMID 21876188].
   follows step 3
2. H+ + 7,8-dihydrofolate + NADPH => tetrahydrofolate + NADP+ (EC 1.5.1.3; DIHYDROFOLATEREDUCT-RXN)
   enzyme: dihydrofolate reductase, gene not recorded (protein dihydrofolate reductase-like protein 1); evidence: experimental, PMID 21876188. Note: The NADPH dependent reduction of dihydrofolate to 5,6,7,8-tetrahydrofolate is catalyzed by dihydrofolate reductase monomer (DHFR) [PMID 12096917]. Tetrahydrofolate serves as a methyl group shuttle for the de novo biosynthesis of purines, pyrimidines and some amino acids [PMID 6323448]. A folate antagonist, methothrexate, inhibits DNA synthesis by competitively binding to DHFR and blocking the production of nucleotide precursors [PMID 6323448]. The dihydrofolate reductase-like protein 1 is an isozyme of dihydrofolate reductase monomer that was originally considered to be a pseudogene [PMID 3341383]. It is in fact a fully functional enzyme unique to mitochondria, that participates in the de novo biosynthesis of dTMP for mitochondrial DNA synthesis [PMID 21876188].
3. tetrahydrofolate + L-serine <=> glycine + H2O + 5,10-methylenetetrahydrofolate (EC 2.1.2.1; GLYOHMETRANS-RXN)
   enzyme: serine hydroxymethyltransferase, encoded by SHMT2; located in mitochondrion; evidence: experimental, PMID 8999870. Note: Serine hydroxymethyltransferase (SHMT) is a pyridoxal phosphate-dependent enzyme present in both mitochondria and the cytoplasm that generates one-carbon units using the hydroxymethyl group of the amino acid serine as a substrate [PMID 18644786]. These one carbon hydroxymethyl groups are ferried between reactions by folates, which act as cofactors in both bacterial and mammalian cells. They are utilized in the biosynthesis of various cellular components, including glycine, methionine, formylmethionine, thymidylate and purine nucleotides. SHMT plays a key role in regulating DNA synthesis through the supply of folate which is a cofactor for dTMP biosynthesis [PMID 19734144]. The human SHMT consists of two isozymes.
   enzyme: serine hydroxymethyltransferase, cytosolic, encoded by SHMT1; located in cytosol

Genes (4): TYMS, SHMT2, SHMT1, DHFR2

Identifier: PWY66-385
Synonyms: dTMP de novo biosynthesis (mitochondrial)
Pathway class: Nucleoside and Nucleotide Biosynthesis
Evidence: experimental
References: PMID 21876188

Summary:
General Background Cellular dTTP levels need to be tightly controlled for efficient DNA replication in the cell nucleus and mitochondria [PMID 9148948]. An imbalance of cellular dTTP results in the incorporation of uracil into DNA which can cause instability in the nuclear genome and mitochondrial dysfunction [PMID 21876188]. The nucleus has been shown to possess both a salvage (pyrimidine deoxyribonucleosides salvage) and a de novo (pyrimidine deoxyribonucleotides de novo biosynthesis I) pathway for dTTP synthesis via dTMP. The salvage pathway also occurs in the mitchondria [PMID 14519855]. However, dTTP requirements for mitochondrial DNA replication cannot be sustained by the salvage pathway alone. Studies to elucidate how mitochondria maintained their dTTP levels led to the discovery of a novel de novo dTMP biosynthetic pathway unique to mitochondria [PMID 21876188]. About this Pathway Two of the enzymes in this pathway, thymidylate synthase and serine hydroxymethyltransferase (SHMT2) were known to be localized to the mitochondria in mammalian cells. The third enzyme dihydrofolate reductase-like protein 1 was initially considered to be a pseudogene [PMID 3341383]. It has recently been revealed as a fully functional isozyme of dihydrofolate reductase monomer, unique to mitochondria [PMID 21876188]. Folates like tetrahydrofolate and tetrahydrofolate glutamate are essential cofactors for the pathway. They mediate the one carbon transfers necessary for the synthesis of dTMP. They are also required for purines, methionine and glycine biosynthesis [PMID 14519855]. Folate deficiency is associated with increased uracil misincorporation into DNA [PMID 9096386].
